Relations of Homo sapiens ZNHIT3 in Comparative Toxicogenomics Database, through Pathway Commons
Pathway Commons computed the links between genes from records about chemicals. Many just mean that two genes share a chemical or a treatment in the cited papers.

ZNHIT3 has its expression controlled by INS [PMID 28628672].
ZNHIT3 has its state changed by ADIPOQ [PMID 19081562, 29389661, 32088792]; AKR1C3 [PMID 19010312, 20036328, 29389661, 32088792]; BMP15 [PMID 22366471, 29389661, 32088792]; BMP2 [PMID 23313114, 29389661, 32088792]; CGA [PMID 19501113, 20378682, 22451503, 29389661, 32088792]; CGB3 [PMID 8263139, 18191855, 19368227, 20130263, 22429990, 22461451 and 3 more]; CGB5 [PMID 8263139, 18191855, 19368227, 20130263, 22429990, 22461451 and 3 more]; CGB8 [PMID 8263139, 18191855, 19368227, 20130263, 22429990, 22461451 and 3 more]; COMT [PMID 15288375, 29389661, 32088792]; CYP19A1 [PMID 9435150, 16024248, 16030167, 16054388, 16569475, 21259292 and 5 more]; CYP1A1 [PMID 29389661, 31374317, 32088792]; CYP2C19 [PMID 9714305, 29389661, 32088792]; ESR1 [PMID 16061840, 29389661, 32088792]; ESRRA [PMID 20351196, 29389661, 32088792]; FGF8 [PMID 29389661, 32088792]; FGF9 [PMID 22798350, 29389661, 32088792]; FSHB [PMID 8263139, 17028438, 18535249, 19081562, 19501113, 22067323 and 13 more]; GDF9 [PMID 22366471, 29389661, 32088792]; HSD17B1 [PMID 16054388, 18855374, 29389661, 32088792]; HSD17B12 [PMID 16166196, 17280614, 17641292, 29389661, 32088792]; HSD17B2 [PMID 16054388, 29389661, 32088792]; HSD17B4 [PMID 16054388, 29389661, 32088792]; HSD17B7 [PMID 16054388, 29389661, 32088792]; IGF1 [PMID 17656051, 19081562, 21239528, 21315524, 22798350, 23152920 and 3 more]; IGF2 [PMID 24055520, 29389661, 32088792].
ZNHIT3 has its state changed by LHB [PMID 8263139, 19394185, 23433069, 29389661, 32088792]; NAMPT [PMID 23315983, 29389661, 32088792]; PRL [PMID 2943108, 12650681, 29389661, 32088792]; SULT1E1 [PMID 29389661, 32088792]; TGFB1 [PMID 18635743, 29389661, 32088792]; TNF [PMID 16030167, 29389661, 32088792].
ZNHIT3 is affected by 17beta-estradiol [PMID 29389661, 32088792]; 17beta-hydroxy-17-methylestra-4,9,11-trien-3-one [PMID 28751236]; 3-isobutyl-1-methyl-7H-xanthine [PMID 28628672]; Arsenic [PMID 25304211]; FR900359 [PMID 37730182]; benzo[a]pyrene [PMID 27901495]; bisphenol A [PMID 28751236]; bisphenol F [PMID 28628672]; cadmium atom [PMID 35301059]; carbamazepine [PMID 25979313]; copper(II) sulfate [PMID 19549813]; dexamethasone [PMID 28628672]; dicrotophos [PMID 28302478]; disodium selenite [PMID 18175754]; indometacin [PMID 28628672]; methyl methanesulfonate [PMID 23649840, 26011545]; valproic acid [PMID 25979313].
ZNHIT3 is in a complex with AR; ESR1.